Ortholog: PDZ domain-containing protein 11
KEGG ortholog K24061
Symbol: PDZD11

[Functional classification]
- KEGG Orthology (KO) > Brite Hierarchies > Protein families: signaling and cellular processes > Domain-containing proteins not elsewhere classified
- Domain-containing proteins not elsewhere classified > PDZ domain-containing proteins > Other PDZ domain-containing proteins

[Genes in model organisms]
- Homo sapiens (human): PDZD11
- Mus musculus (house mouse): Pdzd11
- Rattus norvegicus (rat): Pdzd11
- Danio rerio (zebrafish): pdzd11

[References]
- Goellner GM et al. Characterization of PISP, a novel single-PDZ protein that binds to all plasma membrane Ca2+-ATPase b-splice variants. Ann N Y Acad Sci 986:461-71 (2003) PMID:12763866
